Pathway: chorismate biosynthesis
Organism: Methanosarcina mazei (strain ATCC BAA-159 / DSM 3647 / Goe1 / Go1 / JCM 11833 / OCM 88) (Methanosarcina frisia)

Class: Metabolic intermediate biosynthesis

Member: 3-phosphoshikimate 1-carboxyvinyltransferase, gene aroA (MM_1238), UniProt Q8PXI0, EC 2.5.1.19
  3-phosphoshikimate + phosphoenolpyruvate => 5-O-(1-carboxyvinyl)-3-phosphoshikimate + phosphate [RHEA:21256]
  Location: Cytoplasm
  Evidence for the pathway: by sequence model

Sub-pathway: chorismate from D-erythrose 4-phosphate and phosphoenolpyruvate
Step 3 of 7: 3-dehydroquinate dehydratase, gene aroD (MM_1273), UniProt Q8PXE7, EC 4.2.1.10
  3-dehydroquinate = 3-dehydroshikimate + H2O [RHEA:21096]
  Function: Involved in the third step of the chorismate pathway, which leads to the biosynthesis of aromatic amino acids. Catalyzes the cis-dehydration of 3-dehydroquinate (DHQ) and introduces the first double bond of the aromatic ring to yield 3-dehydroshikimate.
  Evidence for the pathway: by sequence model
Step 4 of 7: Shikimate dehydrogenase (NADP(+)), gene aroE (MM_1274), UniProt Q8PXE6, EC 1.1.1.25
  shikimate + NADP(+) = 3-dehydroshikimate + NADPH + H(+) [RHEA:17737]
  Function: Involved in the biosynthesis of the chorismate, which leads to the biosynthesis of aromatic amino acids. Catalyzes the reversible NADPH linked reduction of 3-dehydroshikimate (DHSA) to yield shikimate (SA).
  Evidence for the pathway: by sequence model
Step 5 of 7: Shikimate kinase, gene aroK (MM_2362), UniProt Q8PUH2, EC 2.7.1.71
  shikimate + ATP = 3-phosphoshikimate + ADP + H(+) [RHEA:13121]
  Location: Cytoplasm
  Evidence for the pathway: by sequence model
Step 7 of 7: Chorismate synthase, gene aroC (MM_1712), UniProt Q8PW84, EC 4.2.3.5
  5-O-(1-carboxyvinyl)-3-phosphoshikimate = chorismate + phosphate [RHEA:21020]
  Cofactors: FMNH2
  Function: Catalyzes the anti-1,4-elimination of the C-3 phosphate and the C-6 proR hydrogen from 5-enolpyruvylshikimate-3-phosphate (EPSP) to yield chorismate, which is the branch point compound that serves as the starting substrate for the three terminal pathways of aromatic amino acid biosynthesis. This reaction introduces a second double bond into the aromatic ring system.
  Evidence for the pathway: by sequence model
